Organism: Homo sapiens
Source: CORUM
Cell line: HEK293 cells
Purification: bioluminescence resonance energy transfer; coimmunoprecipitation
Reference: PMID 24405750

Subunits (2):
- ADRB2 (adrenoceptor beta 2): Beta-2 adrenergic receptor
- CNIH4 (cornichon family member 4): Protein cornichon homolog 4

Complex: ADRB2-CNIH4 complex
CNIH4 interacts with newly synthesized G protein-coupled receptors (GPCR) and controls their export from the endoplasmic reticulum (PMID: 24405750).
Functions: intracellular protein transport; G protein-coupled receptor signaling pathway; adrenergic receptor signaling pathway
